# TEKT1
Organism: Homo sapiens
Identifier: Q969V4
Protein name: Tektin-1

Regulation collected from pathway and interaction resources:
- FOXJ1 (Forkhead box protein J1) induces transcription of TEKT1 [SIGNOR; PMID 23822649]
- Binding partners, no direction known: BYSL [InnateDB, IntAct; PMID 25416956, 30886144]; CCHCR1 [HuRI, IntAct; PMID 25416956, 32296183]; EFHC1 [HINT, HuRI; PMID 36191189]; HGS [HINT, HuRI, IntAct; PMID 26871637, 32296183]; HNRNPH2 [HuRI, IntAct; PMID 25416956, 32296183]; PRKAG1 [HuRI, IntAct; PMID 25416956, 32296183]

Intercellular roles and location: intracellular